MNXR120922: reaction in the MetaNetX namespace

Reaction: diphosphate + 12-ethyl-8-propylbacteriochlorophyll c = (2E,6E)-farnesyl diphosphate + 12-ethyl-8-propylbacteriochlorophyllide c + H(+)
Mass and charge balanced.
Compounds:
- diphosphate (MNXM11; chebi:33019), HO7P2, charge -3, SMILES [H]OP(=O)([O-])OP(=O)([O-])[O-]
- 12-ethyl-8-propylbacteriochlorophyll c (MNXM165526; metacycM:CPD-18864), C51H63MgN4O4, charge -1, SMILES CCCC1=C(C)C2=CC3=C([C@@H](C)O)C(C)=C4C(C)=C5[C@@H](C)[C@H](CCC(=O)OC/C=C(\C)CC/C=C(\C)CCC=C(C)C)C6=N5~[Mg]5(N7C(=CC1=N2~5)C(CC)=C1C(=O)[CH-]C6=C17)N34
- (2E,6E)-farnesyl diphosphate (MNXM1363833; chebi:175763), C15H25O7P2, charge -3, SMILES CC(C)=CCC/C(C)=C/CC/C(C)=C/COP(=O)([O-])OP(=O)([O-])[O-]
- 12-ethyl-8-propylbacteriochlorophyllide c (MNXM163643; metacycM:CPD-18861), C36H38MgN4O4, charge -2, SMILES CCCC1=C(C)C2=CC3=C([C@@H](C)O)C(C)=C4C(C)=C5[C@@H](C)[C@H](CCC(=O)[O-])C6=N5~[Mg]5(N7C(=CC1=N2~5)C(CC)=C1C(=O)[CH-]C6=C17)N34
- H(+) (MNXM1; mnx:PROTON), H, charge 1, SMILES [H+]
EC numbers: 2.5.1.bl

The same reaction in each source database:
- MetaCyc RXN-17447: 12-ethyl-8-propylbacteriochlorophyllide c + (2E,6E)-farnesyl diphosphate + H+ => 12-ethyl-8-propylbacteriochlorophyll c + diphosphate
